Organism: Arabidopsis thaliana

## Subunits
acetyl-CoA acetyltransferase 1 (AAT1, UniProt Q8S4Y1), EC 2.3.1.9. Acetyl-CoA acetyltransferase is an enzyme in the cytosol that catalyzes the reversible conversion of acetoacetyl-CoA into acetyl-CoA. In Arabidopsis, it is encoded by two genes (AAT1, At5g47720).
Probable acetyl-CoA acetyltransferase, cytosolic 2 (At5g47720, UniProt Q9FIK7), EC 2.3.1.9

## Reactions catalysed
Acetoacetyl-CoA => Coenzyme A + Acetyl-CoA
Acetyl-CoA => Acetoacetyl-CoA + Coenzyme A

Enzyme or complex: acetyl-CoA C-acetyltransferase